Reaction: NADH (MNXM10) + orotate (MNXM235) = dihydroorotate (MNXM726836) + NAD(+) (MNXM8)
Not balanced or not checked.
Compounds:
- NADH (MNXM10; chebi:57945), C21H27N7O14P2, charge -2, SMILES NC(=O)C1=CN([C@@H]2O[C@H](COP(=O)([O-])OP(=O)([O-])OC[C@H]3O[C@@H](N4C=NC5=C4N=CN=C5N)[C@H](O)[C@@H]3O)[C@@H](O)[C@H]2O)C=CC1
- orotate (MNXM235; chebi:30839), C5H3N2O4, charge -1, SMILES O=C1C=C(C(=O)[O-])NC(=O)N1
- dihydroorotate (MNXM726836; seedM:cpd16167)
- NAD(+) (MNXM8; chebi:57540), C21H26N7O14P2, charge -1, SMILES NC(=O)C1=CC=C[N+]([C@@H]2O[C@H](COP(=O)([O-])OP(=O)([O-])OC[C@H]3O[C@@H](N4C=NC5=C4N=CN=C5N)[C@H](O)[C@@H]3O)[C@@H](O)[C@H]2O)=C1

The same reaction in each source database:
- ModelSEED: NAD + dihydroorotate = NADH + Orotate

Names: rbs_265

Source identifiers: ModelSEED rxn11091
MetaNetX MNXR136471
